Fluocortolone (USAN/INN)
KEGG drug D04218

## Properties
  Formula: C22H29FO4
  Exact mass: 376.2050
  Mol weight: 376.46

## Efficacy
  Anti-inflammatory, Glucocorticoid receptor agonist

## Targets
  NR3C1 (GR)

## Pathways of the targets
  Neuroactive ligand-receptor interaction (hsa04080)

## Class
  Anti-inflammatory
  DG01955  Corticosteroid
  DG02068  Glucocorticoid

## Classification
  Anatomical Therapeutic Chemical (ATC) classification > C CARDIOVASCULAR SYSTEM > C05 VASOPROTECTIVES > C05A AGENTS FOR TREATMENT OF HEMORRHOIDS AND ANAL FISSURES FOR TOPICAL USE > C05AA Corticosteroids > C05AA08 Fluocortolone
  Anatomical Therapeutic Chemical (ATC) classification > D DERMATOLOGICALS > D07 CORTICOSTEROIDS, DERMATOLOGICAL PREPARATIONS > D07A CORTICOSTEROIDS, PLAIN > D07AC Corticosteroids, potent (group III) > D07AC05 Fluocortolone
  Anatomical Therapeutic Chemical (ATC) classification > D DERMATOLOGICALS > D07 CORTICOSTEROIDS, DERMATOLOGICAL PREPARATIONS > D07X CORTICOSTEROIDS, OTHER COMBINATIONS > D07XC Corticosteroids, potent, other combinations > D07XC05 Fluocortolone
  Anatomical Therapeutic Chemical (ATC) classification > H SYSTEMIC HORMONAL PREPARATIONS, EXCL. SEX HORMONES AND INSULINS > H02 CORTICOSTEROIDS FOR SYSTEMIC USE > H02A CORTICOSTEROIDS FOR SYSTEMIC USE, PLAIN > H02AB Glucocorticoids > H02AB03 Fluocortolone
  Drug groups > Anti-inflammatory > DG01955  Corticosteroid > DG02068  Glucocorticoid > DG00295  Fluocortolone
  Target-based classification of drugs > Nuclear receptors > Estrogen like receptors > 3-Ketosteroid receptor > NR3C1 (GR)

## Comment
  Prednisolone derivative
  ATC code: C05AA08 D07AC05 D07XC05 H02AB03
  Chemical structure group: DG00295

## Cross-references
  CAS: 152-97-6
  PubChem: 47206164
  LigandBox: D04218
  J-GLOBAL: J5.871H
